MNXR192555: R_cpTrasport_C01182

Reaction: D-ribulose 1,5-bisphosphate (MNXM1106709) [side 1] = D-ribulose 1,5-bisphosphate (MNXM1106709) [side 2]
Mass and charge balanced. Transport between compartments.
Compounds:
- D-ribulose 1,5-bisphosphate (MNXM1106709; chebi:57870), C5H8O11P2, charge -4, SMILES O=C(COP(=O)([O-])[O-])[C@H](O)[C@H](O)COP(=O)([O-])[O-]

The same reaction in each source database:
- ModelSEED rxn31561 (R_cpTrasport_C01182): D-Ribulose 1,5-bisphosphate [inside] = D-Ribulose 1,5-bisphosphate [outside]
